A biochemical reaction

[Equation]
D-Mannitol 1-phosphate + H2O <=> Mannitol + Orthophosphate

[Compounds]
* H2O (C00001, H2O)
* Orthophosphate (C00009, H3PO4)
* Mannitol (C00392, C6H14O6)
* D-Mannitol 1-phosphate (C00644, C6H15O9P)

[Substrate-product pairs]
* Mannitol / D-Mannitol 1-phosphate (RC00017)

[Pathways]
* Fructose and mannose metabolism (map00051)
* Metabolic pathways (map01100)

Name of this reaction: D-mannitol-1-phosphate phosphohydrolase
KEGG reaction R02167

[Enzymes]
* mannitol-1-phosphatase (EC 3.1.3.22)

[Orthologs]
* mannitol-1-/sugar-/sorbitol-6-phosphatase (hxpA, K19270): E. coli hxpA
* mannitol-1-/sugar-/sorbitol-6-/2-deoxyglucose-6-phosphatase (hxpB, K24204): E. coli hxpB

[Cross-references]
* RHEA: 19540
